Protein lipoylation via endogenous pathway in Albidiferax ferrireducens (strain ATCC BAA-621 / DSM 15236 / T118) (Rhodoferax ferrireducens)

Class: Protein modification

Sub-pathway: protein N(6)-(lipoyl)lysine from octanoyl-[acyl-carrier-protein]
Step 1 of 2: Octanoyltransferase, gene lipB (Rfer_3935), UniProt Q21RG9, EC 2.3.1.181
  octanoyl-[ACP] + L-lysyl-[protein] = N(6)-octanoyl-L-lysyl-[protein] + holo-[ACP] + H(+) [RHEA:17665]
  Location: Cytoplasm
  Evidence for the pathway: by sequence model
